# Aspirin (JP18/USP)
KEGG drug D00109
Also called: Aspalon (JAN); Acetylsalicylic acid; Easprin (TN); Durlaza (TN)

[Properties]
Formula: C9H8O4
Exact mass: 180.0423
Mol weight: 180.16

[Efficacy]
Analgesic, Anti-inflammatory, Antipyretic, Antirheumatic, Antiplatelet, COX inhibitor

[Diseases]
Myocardial infarction
Unstable angina pectoris
Chronic stable angina

[Targets]
PTGS1 (COX1)
PTGS2 (COX2)

[Pathways of the targets]
Arachidonic acid metabolism (hsa00590)
Platelet activation (hsa04611)

[Class]
Blood modifier agent
DG01950  Antithrombotic agent
DG01712  Antiplatelet agent
Anti-inflammatory
DG01504  Nonsteroidal anti-inflammatory drug (NSAID)
DG01909  Anti-inflammatory drug, salicylic acid derivatives

[Classification]
Anatomical Therapeutic Chemical (ATC) classification > A ALIMENTARY TRACT AND METABOLISM > A01 STOMATOLOGICAL PREPARATIONS > A01A STOMATOLOGICAL PREPARATIONS > A01AD Other agents for local oral treatment > A01AD05 Acetylsalicylic acid
Anatomical Therapeutic Chemical (ATC) classification > B BLOOD AND BLOOD FORMING ORGANS > B01 ANTITHROMBOTIC AGENTS > B01A ANTITHROMBOTIC AGENTS > B01AC Platelet aggregation inhibitors excl. heparin > B01AC06 Acetylsalicylic acid
Anatomical Therapeutic Chemical (ATC) classification > N NERVOUS SYSTEM > N02 ANALGESICS > N02B OTHER ANALGESICS AND ANTIPYRETICS > N02BA Salicylic acid and derivatives > N02BA01 Acetylsalicylic acid
Therapeutic category of drugs in Japan > 1  Agents affecting nervous system and sensory organs > 11  Agents affecting central nervous system > 114  Antipyretics and analgesics, anti-inflammatory agents > 1143  Salicylates
Therapeutic category of drugs in Japan > 3  Agents affecting metabolism > 33  Blood and body fluid agents > 339  Miscellaneous > 3399  Others
Classification of Japanese OTC drugs > Agents for nervous and sensory systems > 01 Cold remedy (oral use)
Classification of Japanese OTC drugs > Agents for nervous and sensory systems > 03 Antipyretic analgesic agents
Risk category of Japanese OTC drugs > Designated second-class OTC drugs > Inorganic and organic chemicals > Aspirin
Risk category of Japanese OTC drugs > Second-class OTC drugs > Inorganic and organic chemicals > Aspirin
Drug groups > Blood modifier agent > DG01950  Antithrombotic agent > DG01712  Antiplatelet agent > DG00015  Acetylsalicylic acid
Drug groups > Anti-inflammatory > DG01504  Nonsteroidal anti-inflammatory drug (NSAID) > DG01909  Anti-inflammatory drug, salicylic acid derivatives > DG00015  Acetylsalicylic acid
Drug classes > Anti-inflammatory > DG01504  Nonsteroidal anti-inflammatory drug (NSAID)
Target-based classification of drugs > Enzymes > Oxidoreductases (EC1) > Prostaglandin synthase > PTGS1 (COX1)
Target-based classification of drugs > Enzymes > Oxidoreductases (EC1) > Prostaglandin synthase > PTGS2 (COX2)
Drugs listed in the Japanese Pharmacopoeia > Chemicals
Rx-to-OTC switch list in the USA [br08315.html]

[Comment]
Salicylic acid derivative
Same as: C01405
Therapeutic category: 1143 3399
ATC code: A01AD05 B01AC06 N02BA01
Chemical structure group: DG00015
Product (DG00015): D00109<JP>
Product (mixture): D03960<JP> D10513<JP> D10527<JP> D11176<US> D11615<US> D11804<JP> D11849<US> D11859<US> D11860<US>

[Cross-references]
CAS: 50-78-2
PubChem: 7847177
PDB-CCD: AIN[PDBj]
LigandBox: D00109
NIKKAJI: J2.300K
